Enzyme: GTF2B (general transcription factor IIB)
Species: Homo sapiens
Database: iPTMnet

Substrates (acetylation sites) (1):
- GTF2B (general transcription factor IIB): K238 (UniProt); PMID 12931194
